# D6RFS9
Organism: Mus musculus

Receptors in cell-cell communication lists:
1. Cdh7 (Cadherin-7): listed by OmniPath ligrecextra; PMID 19200257
2. E9Q3A7: listed by OmniPath ligrecextra